Pathway figure: A working model of Lhx2‐induced tumor progression
Paper: LIM‐homeobox gene 2 promotes tumor growth and metastasis by inducing autocrine and paracrine PDGF‐B signaling. Aleksandar Kuzmanov, et al. Mol Oncol. 2014 Mar;8(2):401-416. PMC5528541, F9
Automatic matches of the figure's words to Homo sapiens gene names (unchecked): PDGFRB, SMAD2, SMAD3, SMAD4, LHX2, PDGFB

Caption: A working model of Lhx2‐induced tumor progression. Canonical TGFβ signaling induces the expression of Lhx2 in tumor cells. Concomitantly, PDGFRβ expression in tumor cells is upregulated independently of Lhx2 by non‐canonical TGFβ signaling. Lhx2 directly induces expression of PDGF‐B which in turn activates PDGFRβ signaling via two mechanisms: (i) tumor cell‐produced PDGF‐B binds to PDGFRβ on tumor cells and promotes tumor cell migration and invasion in an autocrine signaling pathway and (ii) PDGF‐B binds PDGFRβ expressed on pericytes in a paracrine manner and promotes blood vessel maturation and functionality leading ultimately to an improved delivery of oxygen and nutrients and thus to increased tumor growth.
